EC 2.4.1.82: galactinol-sucrose galactosyltransferase (BRENDA)
Reaction: alpha-D-galactosyl-(1->3)-1D-myo-inositol + Sucrose = myo-inositol + raffinose
Class: Transferases > Glycosyltransferases > Hexosyltransferases
Synonyms: galactinol:sucrose 6-galactosyl transferase, galactosyltransferase, galactinol-sucrose, More, raffinose synthase, raffinose synthase 1, raffinose synthase 2, raffinose synthase 3, raffinose synthase 4, raffinose synthase 5, raffinose synthase 6, RafS, RFO synthase/galactosylhydrolase, RS1, RS2, RS3, RS4, RS5, RS6
KEGG pathways: Galactose metabolism
MetaCyc pathways: galactosylcyclitol biosynthesis; lychnose and isolychnose biosynthesis; stachyose biosynthesis; stellariose and mediose biosynthesis

Lehle, L.; Tanner, W. The function of myo-inositol in the biosynthesis of raffinose. Purification and characterization of galactinol:sucrose 6-galactosyltransferase from Vicia faba seeds (1973), Eur. J. Biochem., 38, 103-110.
Organisms: Vicia faba
Natural substrates and products: 1-alpha-D-galactosyl-myo-inositol + sucrose -> myo-inositol + raffinose (first step in biosynthesis of raffinose sugars)
Substrates and products: 1-alpha-D-galactosyl-myo-inositol + H2O -> myo-inositol + D-galactose (hydrolysis, in the absence of acceptor substrate); 1-alpha-D-galactosyl-myo-inositol + sucrose <=> myo-inositol + raffinose; 4-nitrophenol-alpha-D-galactopyranoside + sucrose -> 4-nitrophenol + raffinose; UDP-galactose is no substrate; raffinose + sucrose <=> sucrose + raffinose (exchange reaction)
Inhibitors (-): Ag+ (1 mM, strong); Al3+ (1 mM, strong); Hg2+ (1 mM, strong); iodoacetamide (49% inhibition at 1 mM); Mn2+; N-ethylmaleimide (90% inhibition at 1 mM); Zn2+ (1 mM, strong)
KM: 1 mM for sucrose (cosubstrate galactinol); 2.9 mM for sucrose (+ raffinose, exchange reaction); 7 mM for galactinol (+ sucrose); 10 mM for raffinose (+ sucrose, exchange reaction)
Specific activity: 0.0012 µmol/min/mg (crude seed extract); 0.497 µmol/min/mg (purified enzyme)
Localisation: cytoplasm
Source tissue: seed
Molecular weight: 80000 Da (gel filtration); 100000 Da (glycerol density gradient centrifugation)
pH optimum: 7
pH range: 5.7-7.8 (about half-maximal activity at pH 5.7 and pH 7.8)
Temperature optimum: 42 °C
Temperature range: 28-50 °C (about half-maximal activity at 28°C and 50°C)
Thermal stability: 50 °C (10 min, 80% loss of activity, galactinol and raffinose protect, not sucrose)
Stability: dithioerythritol stabilizes during purification
Storage: 4°C, in crude extract, t1/2: 3 days; frozen, purified enzyme, at least 1 month
Purification: partial
Names used: galactinol:sucrose 6-galactosyl transferase

Castillo, E.M.; De Lumen, B.O.; Reyes, P.S.; De Lumen, H.Z. Raffinose synthase and galactinol synthase in developing seeds and leaves of legumes (1990), J. Agric. Food Chem., 38, 351-355.
Organisms: Glycine max, Phaseolus vulgaris
Protein: v. Hudson [Glycine max]; v. California Dark Red [Phaseolus vulgaris]
Substrates and products: 1-alpha-D-galactosyl-myo-inositol + sucrose <=> myo-inositol + raffinose [Phaseolus vulgaris, Glycine max]; raffinose + sucrose <=> sucrose + raffinose (exchange reaction) [Phaseolus vulgaris, Glycine max]
Specific activity: 0.045 µmol/min/mg [Glycine max]; 0.045 µmol/min/mg (partially purified enzyme) [Phaseolus vulgaris]
Source tissue: pod [Phaseolus vulgaris, Glycine max]; seed (developing) [Glycine max]
pH optimum: 6-7 [Glycine max]; 7-8 (exchange reaction) [Phaseolus vulgaris, Glycine max]
Temperature optimum: 37 °C (assay at) [Phaseolus vulgaris, Glycine max]
Purification: partial [Glycine max]
Names used: raffinose synthase [Phaseolus vulgaris, Glycine max]

Peterbauer, T.; Mach, L.; Mucha, J.; Richter, A. Functional expression of a cDNA encoding pea (Pisum sativum L.) raffinose synthase, partial purification of the enzyme from maturing seeds, and steady-state kinetic analysis of raffinose synthesis (2002), Planta, 215, 839-846.
Organisms: Pisum sativum
Protein: RFS (Q8VWN6) (cv. Wunder von Kelvedon)
Reaction and mechanism: alpha-D-galactosyl-(1->3)-1D-myo-inositol + sucrose = myo-inositol + raffinose (ping-pong reaction mechanism)
Substrates and products: 1-alpha-D-galactosyl-myo-inositol + D-ononitol <=> myo-inositol + alpha-D-galactosyl-D-ononitol (D-ononitol is 1-D-4-O-methyl-myo-inositol); 1-alpha-D-galactosyl-myo-inositol + D-pinitol <=> myo-inositol + galactopinitol A (D-pinitol is 1-D-3-O-methyl-chiro-inositol; product: i.e. O-alpha-D-galactopyranosyl-(1,2)-4-O-methyl-D-chiro-inositol); 1-alpha-D-galactosyl-myo-inositol + H2O -> myo-inositol + D-galactose (hydrolysis, in the absence of acceptor substrate); 1-alpha-D-galactosyl-myo-inositol + sucrose <=> myo-inositol + raffinose; 4-nitrophenol-alpha-D-galactopyranoside + sucrose -> 4-nitrophenol + raffinose; alpha-D-galactosyl-D-ononitol + sucrose -> D-ononitol + raffinose; substrate specificity; raffinose is no acceptor substrate
Inhibitors (-): 1-deoxygalactonojirimycin (strong, competitive towards galactinol); myo-inositol (competitive against sucrose); Ni2+ (destabilization, 30.2% activity at 1 mM); sucrose
Ki: 0.189 mM for 1-deoxygalactonojirimycin; 3.7 mM for sucrose (hydrolysis reaction of galactinol, noncompetitive against galactinol); 10.1 mM for myo-inositol (competitive against sucrose); 22.3 mM for myo-inositol (noncompetitive against galactinol)
KM: 1 mM for galactinol (hydrolysis); 7.3 mM for galactinol (partially purified native enzyme, raffinose synthesis); 7.9 mM for galactinol (recombinant enzyme in Sf21 cell extract, raffinose synthesis); 22.6 mM for sucrose (recombinant enzyme in Sf21 cell extract, raffinose synthesis); 22.9 mM for sucrose (partially purified native enzyme, raffinose synthesis)
Specific activity: 0.00005 µmol/min/mg (recombinant in Sf21 insect cells)
Source tissue: seed (maturing)
Molecular weight: 88700 Da (amino acid sequence determination)
pH optimum: 7
Temperature optimum: 30 °C (assay at)
Cloning: functional expression as His-tagged protein in Spodoptera frugiperda Sf21 cells via baculovirus infection
Purification: no success in purifying the recombinant His-tagged enzyme from Sf21 insect cells; partial
Names used: raffinose synthase

Amiard, V.; Morvan-Bertrand, A.; Billard, J.P.; Huault, C.; Keller, F.; Prud'homme, M.P. Fructans, but not the sucrosyl-galactosides, raffinose and loliose, are affected by drought stress in perennial ryegrass (2003), Plant Physiol., 132, 2218-2229.
Organisms: Lolium perenne
Protein: L. cv. Bravo
Source tissue: leaf (bases, sheath, blade. Drough stress does not increase activity)
Names used: raffinose synthase; RafS

Nishizawa, A.; Yabuta, Y.; Shigeoka, S. Galactinol and raffinose constitute a novel function to protect plants from oxidative damage (2008), Plant Physiol., 147, 1251-1263.
Organisms: Arabidopsis thaliana
Protein: RFS1 (Q84VX0), RFS6 (Q8RX87), RFS2 (Q94A08), RFS5 (Q9FND9), RFS4 (Q9SYJ4) (heat shock transcription factor A2 HsfA2 overexpressing plants; RFS1 (Q84VX0): heat shock transcription factor A2 HsfA2 overexpressing plants; RFS6 (Q8RX87): heat shock transcription factor A2 HsfA2 overexpressing plants; RFS2 (Q94A08): heat shock transcription factor A2 HsfA2 overexpressing plants; RFS5 (Q9FND9): heat shock transcription factor A2 HsfA2 overexpressing plants; RFS4 (Q9SYJ4): heat shock transcription factor A2 HsfA2 overexpressing plants)
Substrates and products: galactinol + sucrose => myo-inositol + raffinose
Activators (+): heat shock transcription factor A2 (in HsfA2 overexpressing plants transcription levels of RS2 increases 5fold); 50 microM methylviologen, an enhancer of oxidative stress, increases transcription levels of RS2 5fold after 6 hours; 50 microM methylviologen, an enhancer of oxidative stress, increases transcription levels of RS4 3fold after 3 and 6 hours; 50 microM methylviologen, an enhancer of oxidative stress, increases transcription levels of RS5 twice after 6 hours; 50 microM methylviologen, an enhancer of oxidative stress, increases transcription levels of RS6 4fold after 3 hours and 6fold after 6 hours
Function: physiological function (raffinose synthase 2 plays a role in heat shock reaction and protection from oxidative stress); physiological function (raffinose synthase 4 plays a role in protection from oxidative stress); physiological function (raffinose synthase 5 plays a role in protection from oxidative stress); physiological function (raffinose synthase 6 plays a role in protection from oxidative stress)
Source tissue: leaf
Names used: raffinose synthase 1; raffinose synthase 2; raffinose synthase 3; raffinose synthase 4; raffinose synthase 5; raffinose synthase 6; RS1; RS2; RS3; RS4; RS5; RS6

Dierking, E.C.; Bilyeu, K.D. New sources of soybean seed meal and oil composition traits identified through TILLING (2009), BMC Plant Biol., 9, 89.
Organisms: Glycine max
Protein: RS2 (B2ZF64)
Source tissue: seed
Variants: S150F (line 165, mutation induced by mutagen ethyl-methanesulfonate, seed phenotype does not differ from wild-type); T107I (line 397, mutation induced by mutagen ethyl-methanesulfonate, seed sucrose is increased by 28%, raffinose is reduced to 37% and stachyose is reduced to approximately 24% compared to wild-type)
Names used: raffinose synthase 2; RS2

Wu, X.; Kishitani, S.; Ito, Y.; Toriyama, K. Accumulation of raffinose in rice seedlings overexpressing OsWRKY11 in relation to desiccation tolerance (2009), Plant Biotechnol., 26, 431-434.
Organisms: Oryza sativa
Protein: Os07g0209100 (Q6ZLJ9)
Natural substrates and products: alpha-D-galactosyl-(1->3)-1D-myo-inositol + sucrose -> myo-inositol + raffinose
Function: physiological function (raffinose synthase catalyzes the transfer of galactosyl residue from galactinol to sucrose to form raffinose)
Expression: up-regulated (gene expression of Os07g0209100 encoding raffinose synthase is upregulated by overexpression of the transcription factor 11 (WRKY11) induced by heat pretreatment)
Source tissue: leaf
Names used: raffinose synthase

Schneider, T.; Keller, F. Raffinose in chloroplasts is synthesized in the cytosol and transported across the chloroplast envelope (2009), Plant Cell Physiol., 50, 2174-2182.
Organisms: Ajuga reptans, Arabidopsis thaliana, Spinacia oleracea
Protein: plants are cold-treated [Ajuga reptans, Arabidopsis thaliana, Spinacia oleracea]
Substrates and products: myo-inositol + raffinose <=> 1-alpha-D-galactosyl-1D-myo-inositol + sucrose [Spinacia oleracea, Arabidopsis thaliana, Ajuga reptans]
Specific activity: no enzyme activity is found in chloroplasts [Spinacia oleracea, Arabidopsis thaliana, Ajuga reptans]; 0.00138 µmol/min/mg (protoplast) [Ajuga reptans]; 0.00258 µmol/min/mg (protoplast) [Arabidopsis thaliana]; 0.00396 µmol/min/mg (protoplast) [Spinacia oleracea]
Function: physiological function (enzyme is involved in stress resistance) [Spinacia oleracea, Arabidopsis thaliana, Ajuga reptans]
Localisation: cytosol [Spinacia oleracea, Arabidopsis thaliana, Ajuga reptans]; protoplast [Spinacia oleracea, Arabidopsis thaliana, Ajuga reptans]
Source tissue: leaf [Spinacia oleracea, Arabidopsis thaliana, Ajuga reptans]; mesophyll [Spinacia oleracea, Arabidopsis thaliana, Ajuga reptans]
pH optimum: 6.5 (assay at, RafS enzyme activity shows neutral pH optima, corresponding to the pH of the cytosol) [Spinacia oleracea, Arabidopsis thaliana, Ajuga reptans]
Names used: raffinose synthase [Spinacia oleracea, Arabidopsis thaliana, Ajuga reptans]; RafS [Spinacia oleracea, Arabidopsis thaliana, Ajuga reptans]

Sui, X.L.; Meng, F.Z.; Wang, H.Y.; Wei, Y.X.; Li, R.F.; Wang, Z.Y.; Hu, L.P.; Wang, S.H.; Zhang, Z.X. Molecular cloning, characteristics and low temperature response of raffinose synthase gene in Cucumis sativus L. (2012), J. Plant Physiol., 169, 1883-1891.
Organisms: Cucumis sativus
Protein: B5G4T9 (cultivar Guonong No. 25)
Substrates and products: galactinol + sucrose -> raffinose + ?
Expression: up-regulated (enzyme expression can be induced by low temperature (highest expression after 2 h at 6°C) and 0.15 mM (fruit) and 0.2 mM (leaf) abscisic acid)
Source tissue: fruit; leaf (highest expression in leaves); root; stem
Subunits: x * 79000, calculated from amino acid sequence
Molecular weight: 79000 Da (x * 79000, calculated from amino acid sequence)
Cloning: expressed in Nicotiana tabacum cultivar Yunyan 85
Names used: raffinose synthase

Egert, A.; Keller, F.; Peters, S. Abiotic stress-induced accumulation of raffinose in Arabidopsis leaves is mediated by a single raffinose synthase (RS5, At5g40390) (2013), BMC Plant Biol., 13, 218.
Organisms: Arabidopsis thaliana
Protein: RFS5 (Q9FND9) (gene RFS5, encoding stress-induced isoform RS5)
Natural substrates and products: alpha-D-galactosyl-(1->3)-1D-myo-inositol + sucrose -> myo-inositol + raffinose
Function: malfunction (leaves of RFS5 mutant plants fail to accumulate any raffinose under diverse abiotic stresses including water-deficit, high salinity, heat shock, and methyl viologen-induced oxidative stress. Correlated to the lack of raffinose under these abiotic stress conditions, both mutant plants lack the typical stress-induced raffinose synthase activity increase observed in the leaves of wild-type plants); metabolism (the enzyme catalyzes the second step in raffinose biosynthesis); physiological function (the enzyme is responsible for low temperature-induced raffinose accumulation in Arabidopsis thaliana leaves)
Expression: up-regulated (the enzyme is induced in leaves by abiotic stresses)
Source tissue: leaf (isozyme RS5)
Variants: construction of two independent loss-of-function mutants for gene RFS5, i.e. rs 5-1 and rs 5-2. Leaves of mutant plants fail to accumulate any raffinose under diverse abiotic stresses including water-deficit, high salinity, heat shock, and methyl viologen-induced oxidative stress. Correlated to the lack of raffinose under these abiotic stress conditions, both mutant plants lack the typical stress-induced raffinose synthase activity increase observed in the leaves of wild-type plants. The seeds of both mutant plants still contain raffinose Phenotypes, overview
pH optimum: 7.5 (assay at)
Cloning: gene RFS5, functional recombinant expression in Escherichia coli strain BL21 codon plus
Names used: raffinose synthase; RS5

Gangl, R.; Behmueller, R.; Tenhaken, R. Molecular cloning of AtRS4, a seed specific multifunctional RFO synthase/galactosylhydrolase in Arabidopsis thaliana (2015), Front. Plant Sci., 6, 789.
Organisms: Arabidopsis thaliana, Arabidopsis thaliana Col-0
Protein: RFS4 (Q9SYJ4) (gene RFS4, isozyme RS4) [Arabidopsis thaliana, Arabidopsis thaliana Col-0]
Natural substrates and products: alpha-D-galactosyl-(1->3)-1D-myo-inositol + sucrose -> myo-inositol + raffinose [Arabidopsis thaliana, Arabidopsis thaliana Col-0]; the multifunctional enzyme is a raffinose and high affinity stachyose synthase, EC 2.4.1.82 and EC 2.4.1.67, as well as stachyose and galactinol specific galactosylhydrolase [Arabidopsis thaliana, Arabidopsis thaliana Col-0]
KM: Michaelis-Menten kinetics [Arabidopsis thaliana]; 1.17 mM for alpha-D-galactosyl-(1->3)-1D-myo-inositol (pH 7.0, 25°C, recombinant His-tagged enzyme) [Arabidopsis thaliana]
Function: malfunction (metabolite phenotype of DELTAAtRS4 mutant seeds, overview) [Arabidopsis thaliana]; metabolism (biosynthesis of RFOs proceeds by stepwise transfer of galactosyl units. The second step involves raffinose synthase, AtRS5, EC 2.4.1.82, which transfers the galactosyl unit from galactinol to the C6 position of the glucose unit in sucrose forming an alpha-1,6-galactosidic linkage to yield the trisaccharide raffinose. In a third step, stachyose synthase, AtRS4, EC 2.4.1.67, transfers the galactosyl moiety from galactinol to the C6 position of the galactose unit in raffinose to yield the tetrasaccharide stachyose) [Arabidopsis thaliana]; physiological function (AtRS4 is the only stachyose synthase in the genome of Arabidopsis thaliana. It represents a key regulation mechanism in the raffinose family oligosaccharide physiology of Arabidosis thaliana due to its multifunctional enzyme activity. AtRS4 is possibly the second seed-specific raffinose synthase beside AtRS5, which is responsible for raffinose accumulation under abiotic stress) [Arabidopsis thaliana]
Source tissue: seed (isozyme RS4 is seed-specific) [Arabidopsis thaliana]; silique [Arabidopsis thaliana]
Variants: isolation of a T-DNA insertional mutant in the AtRS4 gene, only semi-quantitative PCR from wild-type siliques shows a specific transcriptional AtRS4PCR product. Metabolite measurements in seeds of DELTAAtRS4 mutant plants reveal a total loss of stachyose in DELTAAtRS4 mutant seeds [Arabidopsis thaliana]
Subunits: x * 98010, about, sequence calculation, x * 100000, recombinant His-tagged enzyme, SDS-PAGE [Arabidopsis thaliana]
Molecular weight: 98010 Da (x * 98010, about, sequence calculation, x * 100000, recombinant His-tagged enzyme, SDS-PAGE) [Arabidopsis thaliana]; 100000 Da (x * 98010, about, sequence calculation, x * 100000, recombinant His-tagged enzyme, SDS-PAGE) [Arabidopsis thaliana]
pH optimum: 7 (assay at) [Arabidopsis thaliana]
Temperature optimum: 25 °C (assay at) [Arabidopsis thaliana]
Stability: Mg2+, bovine serum albumin, Triton, Tween 20, and DTT stabilize the enzyme, the latter is used in the enzyme assay [Arabidopsis thaliana]
Cloning: gene RFS4, cloning from seeds and functional recombinant expression of His-tagged enzyme in Escherichia coli [Arabidopsis thaliana]
Purification: recombinant His-tagged enzyme from Escherichia coli by nickel affinity chromatography [Arabidopsis thaliana]
Names used: cf. EC 2.4.1.67 [Arabidopsis thaliana]; RafS [Arabidopsis thaliana]; RFO synthase/galactosylhydrolase [Arabidopsis thaliana]; RS4 [Arabidopsis thaliana]

Lahuta, L.B.; Pluskota, W.E.; Stelmaszewska, J.; Szablinska, J. Dehydration induces expression of GALACTINOL SYNTHASE and RAFFINOSE SYNTHASE in seedlings of pea (Pisum sativum L.) (2014), J. Plant Physiol., 171, 1306-1314.
Organisms: Pisum sativum, Pisum sativum Ramzes
Protein: RFS (Q8VWN6) (gene RFS) [Pisum sativum, Pisum sativum Ramzes]
Natural substrates and products: alpha-D-galactosyl-(1->3)-1D-myo-inositol + sucrose -> myo-inositol + raffinose [Pisum sativum, Pisum sativum Ramzes]
Function: changes in soluble carbohydrates (glucose, sucrose, raffinose family oligosaccharides, raffinose and galactinol) in 7-days-old seedling tissues during dehydration for 24 h, overview [Pisum sativum]
Source tissue: epicotyl [Pisum sativum]; leaf [Pisum sativum]; changes in soluble carbohydrates (glucose, sucrose, raffinose family oligosaccharides, raffinose and galactinol) in 7-days-old seedling tissues during dehydration for 24 h, overview [Pisum sativum]; root [Pisum sativum]; seedling [Pisum sativum]
Cloning: gene RFS, cloned from genomic DNA from seddling leaves, DNA and amino acid sequence determination and analysis, semi-quantitative PCR enzyme expression analysis [Pisum sativum]
Names used: raffinose synthase [Pisum sativum]

Tian, C.; Yang, J.; Zeng, Y.; Zhang, T.; Zhou, Y.; Men, Y.; You, C.; Zhu, Y.; Sun, Y. Biosynthesis of raffinose and stachyose from sucrose via an in vitro multienzyme system (2019), Appl. Environ. Microbiol., 85, e02306 .
Organisms: Arabidopsis thaliana
Protein: RFS4 (Q9SYJ4)
Application: synthesis (use of an in vitro multienzyme system using sucrose synthase (SUS), UDP-glucose 4-epimerase (GalE), galactinol synthase (GS), raffinose synthase (RS), and stachyose synthase (STS) and intermedia UDP and inositol, which can be recycled, to synthesize raffinose,. The reaction system produces 11.1mM raffinose using purified enzymes under optimal reaction conditions and substrate concentrations. Optimization further increases raffinose production to 86.6 mM and enables the synthesis of 61.1 mM stachyose. The UDP turnover number reaches 337. Inositol in the reaction system is recycled five times, and 255.8 mM raffinose (128.9 g/liter) is obtained)
Names used: At4g01970; RFS4

Silva, L.; Mota, L.; Fonseca, L.; Bueno, R.; Piovesan, N.; Fontes, E.; Dal-Bianco, M. Effect of a mutation in raffinose synthase 2 (GmRS2) on soybean quality traits (2019), Crop Breed. Appl. Biotechnol., 19, 62-69 .
Organisms: Glycine max
Protein: RS2 (B2ZF64) (isoform RS2)
Application: agriculture development of an F2 population with 168 individuals by crossing lineages PI603452, PI283327, PI200508 and NA5909. A three base pair deletion in raffinose synthase 2 gene (GmRS2-Glyma.06G179200) on PI200508 accession explains 69.61%, 51.81% and 31.96% of stachyose, raffinose and sucrose variation, respectively, and soybean with average stachyose content of 0.18% can be produced. The mutation can be used to increase sucrose and reduce raffinose and stachyose content without major changes in oil and protein

Li, T.; Dong, M.; Xie, W.; Zhang, Y.; Tao, D.; Li, S. Kinetic properties of raffinose synthase from rice (Oryza sativa L.) (2018), Food Biosci., 25, 39-43 .
Organisms: Oryza sativa
Substrates and products: 4-nitrophenol-alpha-D-galactopyranoside + sucrose <=> 4-nitrophenol + raffinose; galactinol + sucrose <=> myo-inositol + raffinose; catalysis best fits to a Ping-Pong Bi-Bi mechanism. The reaction is reversible, the forward reactions synthesizing raffinose approach equilibrium after 4 h, and the Keq is calculated to be 4.46; myo-inositol + raffinose <=> galactinol + sucrose
KM: 2.15 mM for galactinol (pH 7.0, 45°C); 10.9 mM for raffinose (pH 7.0, 45°C); 12 mM for 4-nitrophenol-alpha-D-galactopyranoside (pH 7.0, 45°C)
Specific activity: 0.185 µmol/min/mg (substrate 4-nitrophenol-alpha-D-galactopyranoside, pH 7.0, 45°C); 0.2 µmol/min/mg (substrate raffinose, pH 7.0, 45°C); 0.56 µmol/min/mg (substrate galactinol, pH 7.0, 45°C)

Bilyeu, K.D.; Wiebold, W.J. Environmental stability of seed carbohydrate profiles in soybeans containing different alleles of the raffinose synthase 2 (RS2) Gene (2016), J. Agric. Food Chem., 64, 1071-1078 .
Organisms: Glycine max
Protein: RS2 (B2ZF64)
Application: agriculture (significant environmental effects exist on sucrose and the raffinose family of oligosaccharies for both commodity-type soybeans and lines with altered carbohydrate profiles. Altered carbohydrate soybeans can produce a high sucrose ( above 8% dry weight) and low raffinose family of oligosaccharies (less than 1% total raffinose and stachyose) phenotype across different locations when plants have the appropriate maturity. The carbohydrate profile is affected by the environment, and cooler temperatures during the later pod-filling stages strongly correlate with increased sucrose and decreased stachyose, the desired profile changes)
Names used: raffinose synthase; RS2

Li, T.; Zhang, Y.; Liu, Y.; Li, X.; Hao, G.; Han, Q.; Dirk, L.M.A.; Downie, A.B.; Ruan, Y.L.; Wang, J.; Wang, G.; Zhao, T. Raffinose synthase enhances drought tolerance through raffinose synthesis or galactinol hydrolysis in maize and Arabidopsis plants (2020), J. Biol. Chem., 295, 8064-8077 .
Organisms: Zea mays
Function: physiological function (RAFS mutant maize plants completely lack raffinose, hyper-accumulate galactinol and are more sensitive to drought stress than the corresponding null-segregant plants. RAFS overexpression in Arabidopsis thaliana enhances drought stress tolerance by increasing myo-inositol levels via RAFS-mediated galactinol hydrolysis in the leaves due to sucrose insufficiency in leaf cells and also enhances raffinose synthesis in the seeds. Supplementation of sucrose to detached leaves converts RAFS from hydrolyzing galactinol to synthesizing raffinose)
Source tissue: leaf
Names used: RafS

Kito, K.; Yamane, K.; Yamamori, T.; Matsuhira, H.; Tanaka, Y.; Takabe, T. Isolation, functional characterization and stress responses of raffinose synthase genes in sugar beet (2018), J. Plant Biochem. Biotechnol., 27, 36-45 .
Organisms: Beta vulgaris
Protein: A0A1S7IYY0, A0A1S7IYZ8 (A0A1S7IYY0: isoform RS2; A0A1S7IYZ8: isoform RS1)
Substrates and products: galactinol + sucrose -> raffinose + myo-inositol
KM: 16.1 mM for sucrose (pH 8.0, 45°C); 28 mM for galactinol (pH 8.0, 45°C)
Expression: the expression levels of isoforms RS1 are significantly higher than that of isoform RS2; up-regulated (isoform RS2 is slowly induced by cold and salt stresses); up-regulated (the mRNA for RS1 is rapidly induced by cold stress)
Source tissue: leaf; root
Subunits: x * 87094, calculated from sequence, x * 75000, SDS-PAGE of recombinant protein; x * 87788, calculated from sequence, x * 75000, SDS-PAGE of recombinant protein
pI: 5.1 (calculated from sequence); 6.2 (calculated from sequence)
Cloning: expression in Escherichia coli

Jing, Y.; Lang, S.; Wang, D.; Xue, H.; Wang, X.F. Functional characterization of galactinol synthase and raffinose synthase in desiccation tolerance acquisition in developing Arabidopsis seeds (2018), J. Plant Physiol., 230, 109-121 .
Organisms: Arabidopsis thaliana
Protein: RFS5 (Q9FND9) (isoform RFS5)
Function: physiological function (in seeds of the galactinol synthase GS1/GS2 and raffinose synthase RFS5 mutant the timing of desiccation tolerance acquisition is delayed as compared to wild type. Seeds from GS1/GS2 overexpressing plants with high levels of galactinol, raffinose, and stachyose, and RS5 overexpressing plants possess more raffinose and stachyose but less galactinol compared to wild type. These lines show greater germination percentage and shorter time to 50% germination after desiccation treatment at 11 and 15 days after flower. The role of raffinose family oligosaccharides is time limited and mainly affects the middle stage of seed development by enhancing seed viability and the ratio of GSH to GSSH in cells, but there is no significant difference in desiccation tolerance of mature seeds)
Source tissue: seed
Application: agriculture (in seeds of the galactinol synthase GS1/GS2 and raffinose synthase RFS5 mutant the timing of desiccation tolerance acquisition is delayed as compared to wild type. Seeds from GS1/GS2 overexpressing plants with high levels of galactinol, raffinose, and stachyose, and RS5 overexpressing plants possess more raffinose and stachyose but less galactinol compared to wild type. These lines show greater germination percentage and shorter time to 50% germination after desiccation treatment at 11 and 15 days after flower. The role of raffinose family oligosaccharides is time limited and mainly affects the middle stage of seed development by enhancing seed viability and the ratio of GSH to GSSH in cells, but there is no significant difference in desiccation tolerance of mature seeds)
Names used: RFS5

Han, Q.; Qi, J.; Hao, G.; Zhang, C.; Wang, C.; Dirk, L.M.A.; Downie, A.B.; Zhao, T. ZmDREB1A regulates RAFFINOSE SYNTHASE controlling raffinose accumulation and plant chilling stress tolerance in maize (2020), Plant Cell Physiol., 61, 331-341 .
Organisms: Zea mays
Function: physiological function (maize RAFS mutant lines, in which raffinose is completely abolished, are more sensitive to chilling stress and their net photosynthetic product (total soluble sugars and starch) accumulation is significantly decreased compared with controls after chilling stress. RAFS expression and raffinose content are significantly decreased compared with its control under chilling stress. Overexpression of maize dehydration responsive element (DRE)-binding protein DREB1A in maize leaf protoplasts increases DREB1A amounts, which upregulates the expression of maize. Deletion of the single dehydration-responsive element (DRE) in the RAFS promoter abolishes DREB1A's influence)
Names used: RafS

Han, Q.; Qi, J.; Hao, G.; Zhang, C.; Wang, C.; Dirk, L.M.A.; Downie, A.B.; Zhao, T. ZmDREB1A regulates raffinose synthase controlling raffinose accumulation and plant chilling stress tolerance in maize (2020), Plant Cell Physiol., 6, 331-341 .
Organisms: Zea mays, Zea mays B73
Protein: Q575Z8 [Zea mays, Zea mays B73]
Natural substrates and products: alpha-D-galactosyl-(1->3)-1D-myo-inositol + sucrose -> myo-inositol + raffinose [Zea mays, Zea mays B73]
Function: malfunction (two independent maize (Zea mays) zmrafs mutant lines, in which raffinose is completely abolished, are more sensitive to chilling stress and their net photosynthetic product (total soluble sugars and starch) accumulation is significantly decreased compared with controls after chilling stress. In a mutant of the maize dehydration responsive element (DRE)-binding protein 1A (zmdreb1a), ZmRAFS expression and raffinose content are significantly decreased compared with the control under chilling stress. Overexpression of maize ZmDREB1A in maize leaf protoplasts increases ZmDREB1A amounts, which consequently upregulate the expression of maize ZmRAFS and the Renilla luciferase (Rluc), that is controlled by the ZmRAFS promoter. Deletion of the single dehydration-responsive element (DRE) in the ZmRAFS promoter abolishes ZmDREB1A's influence on Rluc expression, while addition of three copies of the DRE in the ZmRAFS promoter dramatically increases Rluc expression when ZmDREB1A is simultaneously overexpressed. Mutant phenotypes, overview) [Zea mays]; metabolism (raffinose synthase (RAFS) is the key enzyme for raffinose biosynthesis) [Zea mays]
Expression: up-regulated (overexpression of maize ZmDREB1A in maize leaf protoplasts increases ZmDREB1A amounts, which consequently upregulate the expression of maize ZmRAFS and the Renilla luciferase (Rluc), that is controlled by the ZmRAFS promoter. Addition of three copies of the DRE in the ZmRAFS promoter dramatically increases Rluc expression when ZmDREB1A is simultaneously overexpressed. ZmDREB1A directly binds to the DRE motif in the promoter of ZmRAFS both in vitro and in vivo) [Zea mays]
Source tissue: leaf [Zea mays]; seedling [Zea mays]
Variants: generation of two independent maize (Zea mays) zmrafs mutant lines, in which raffinose is completely abolished, the mutants are more sensitive to chilling stress and their net photosynthetic product (total soluble sugars and starch) accumulation is significantly decreased compared with controls after chilling stress. Construction of a mutant of the maize dehydration responsive element (DRE)-binding protein 1A (zmdreb1a), showing significantly decreased ZmRAFS expression and raffinose content compared with the control under chilling stress. Overexpression of maize ZmDREB1A in maize leaf protoplasts increases ZmDREB1A amounts, which consequently upregulate the expression of maize ZmRAFS and the Renilla luciferase (Rluc), that is controlled by the ZmRAFS promoter. Deletion of the single dehydration-responsive element (DRE) in the ZmRAFS promoter abolishes ZmDREB1A's influence on Rluc expression, while addition of three copies of the DRE in the ZmRAFS promoter dramatically increases Rluc expression when ZmDREB1A is simultaneously overexpressed [Zea mays]
Cloning: zmrafs, recombinant overexpression of GFP-tagged enzyme in maize protoplasts with or without transcription factor ZmDREB1A, chromatin immunoprecipitation-quantitative PCR enzyme expression analysis and real-time RT-PCR analysis [Zea mays]
Names used: alkaline alpha galactosidase 1 (UniProt) [Zea mays]; raffinose synthase [Zea mays]; RafS [Zea mays]; ZmRAFS [Zea mays]